# glucosamine-6-phosphate deaminase
KEGG ortholog K02564
Symbol: nagB, GNPDA
EC: 3.5.99.6

[Reactions catalysed]
D-Glucosamine 6-phosphate + H2O <=> D-Fructose 6-phosphate + Ammonia (R00765)

[Pathways]
Amino sugar and nucleotide sugar metabolism (map00520)
Metabolic pathways (map01100)

[Functional classification]
Enzymes > 3. Hydrolases > 3.5  Acting on carbon-nitrogen bonds, other than peptide bonds > 3.5.99  In other compounds > 3.5.99.6  glucosamine-6-phosphate deaminase

[Genes in model organisms]
Homo sapiens (human): GNPDA1, GNPDA2
Mus musculus (house mouse): Gnpda1, Gnpda2
Drosophila melanogaster (fruit fly): Oscillin
Caenorhabditis elegans (nematode): T03F6.3
Escherichia coli K-12 MG1655: nagB
Bacillus subtilis subsp. subtilis 168: nagBB, nagBA
Rattus norvegicus (rat): Gnpda2, Gnpda1
Danio rerio (zebrafish): gnpda1, gnpda2

[Cross-references]
COG: COG0363
GO: 0004342

[References]
Arreola R et al. Two mammalian glucosamine-6-phosphate deaminases: a structural and genetic study. FEBS Lett 551:63-70 (2003) doi:10.1016/S0014-5793(03)00896-2
Rogers MJ et al. Nucleotide sequences of the Escherichia coli nagE and nagB genes: the structural genes for the N-acetylglucosamine transport protein of the bacterial phosphoenolpyruvate: sugar phosphotransferase system and for glucosamine-6-phosphate deaminase. Gene 62:197-207 (1988) PMID:3284790
